Pathway figure: Recent Advances in the Role of Arid5a in Immune Diseases and Cancer
Paper: Recent Advances in the Role of Arid5a in Immune Diseases and Cancer. Kishan Kumar Nyati, et al. Front Immunol. 2021;12:827611. PMC8809363, F1
Automatic matches of the figure's words to Homo sapiens gene names (unchecked): TLR4, STAT1, ARID5A

Caption: Contribution of AT-rich interactive domain 5A (Arid5a) in interleukin (IL) 6 production and disease. (A) The innate immune response is generated by pathogen-associated molecular patterns, which are recognized by pathogen recognition receptors and lead to expression of proinflammatory mediators. For example, toll-like receptor 4 recognizes lipopolysaccharide and activates the IKK/NFκB signaling pathway. In the early phase of TLR4 signaling, the IKK complex phosphorylates Regnase-1 and also promotes transcription of Il6 and Arid5a. Regnase-1 binds to the Il6 mRNA and degrades it. In the late phase of LPS stimulation, internalization of TLR4 or TLR4 endocytosis under TRIF signaling augments noncanonical phosphorylation of Stat1 which further induces the expression of Arid5a. In the nucleus, Arid5a binds to genes encoding transcription factors, such as Pparγ2, to inhibit their expression. Furthermore, Arid5a is shuttled to the cytoplasm under inflammatory conditions where it interferes with the destabilizing effect of Regnase-1. Arid5a is involved in Il6 mRNA stabilization, and the resulting increase in IL6 production is associated with inflammation and autoimmune diseases. (B) Arid5a and Pparγ2 in adipogenic homeostasis. C/ebp activates Pparγ2, and both are involved in adipogenesis. Immune cells, such as macrophages and T cells, infiltrate adipose tissues and provide a framework to regulate energy homeostasis. In adipose tissue, these cells secrete cytokines, such as IL6 and IL17, which induce Arid5a. Arid5a further represses Pparγ2 transcription in fibroblasts, thereby inhibiting adipocyte development and inhibiting adipogenesis and obesity. “Reprinted from Frontiers in Immunology, 10, Kishan Kumar Nyati, Riddhi Girdhar Agarwal, Praveen Sharma, Tadamitsu Kishimoto, Arid5a regulation and the roles of Arid5a in the inflammatory response and disease, article 2790, copyright (December 2019), under the terms of the creative commons attribution license (CC-BY)”, https://www.frontiersin.org/articles/10.3389/fimmu.2019.02790/full.
